Complex: Vacuolar proton translocating ATPase complex, Golgi variant
Organism: Saccharomyces cerevisiae S288C
Complex Portal accession: CPX-1192
Also called: Vacuolar (H+)-ATPase complex; V-ATPase complex
Assembly: Hetero-31-mer

Translocates protons across a lipid bilayer via an ATP-driven rotary mechanism, thus acidifing the lumen of its resident organelle. As newly synthesized proteins traverse the Golgi apparatus they undergo post-translational modifications, including glycosylation, sulfation, and phosphorylation, and are targeted to their appropriate destination in a pH-dependent manner. Membrane-bound ion transporters/proton exchangers use the pH gradient to sequester metal ions to the vacuole and other cellular organelles. The combined action of the V-ATPase and membrane transporters plays a key role in maintaining cellular homoeostasis. The variant of the complex containing the STV1 subunit results in the retention of the V-ATPase complex on Golgi and endosomal membranes. The N-terminal domain of STV1 contains the W83KY sequence, which is necessary and sufficient for targeting the complex to the Golgi apparatus. When yeast cells are deprived of glucose, the V1 and VO regions separate and are no longer able to hydrolyze ATP and transport protons.

Properties: The V-ATPase complex can be functionally separated into two subcomplexes: the V1 domain is a 600-650 kDa peripheral complex involved directly in ATP hydrolysis and the integral membrane V0 domain responsible for the translocation of protons across a membrane bilayer. The membrane-embedded V0 domain is assembled in the endoplasmic reticulum and is composed of components a, c, c', c'', d, e, f and VOA1 (VPH1 or STV1, VMA3, VMA11, VMA16, VMA6, VMA9, YPR170W-B, VOA1). The soluble V1 domain contains subunits A-H (VMA1, VMA2, VMA5, VMA8, VMA4, VMA7, VMA10, and VMA13) and consists of three catalytic AB heterodimers that form a heterohexamer, three peripheral stalks each consisting of EG heterodimers, one central rotor including subunits D and F, and the regulatory subunits C and H. Sequential ATP hydrolysis by the AB subunits produces conformational changes in the A3B3 hexamer that induce rotation of the central stalk (DFd) and the c-ring (c8c'c'' VOA1). The c, c', and c'' subunits that form the c-ring have conserved glutamate residues on their outer alpha-helices that are required for proton translocation. For every three ATP hydrolysis events, there is one complete rotation of the central stalk and c-ring.

Gene Ontology: Golgi membrane (GO:0000139); proton-transporting V-type ATPase complex (GO:0033176); proton transmembrane transport (GO:1902600); Golgi lumen acidification (GO:0061795); proton-transporting ATPase activity, rotational mechanism (GO:0046961); endosomal lumen acidification (GO:0048388)

Components:
- YPR170W-B (V-type proton ATPase subunit f, UniProt P0C5R9), 1 copy
- VMA2 (V-type proton ATPase subunit B, UniProt P16140), 3 copies
- VMA1 (V-type proton ATPase catalytic subunit A, UniProt P17255), 3 copies
- VMA4 (V-type proton ATPase subunit E, UniProt P22203), 3 copies
- VMA16 (V-type proton ATPase subunit c'', UniProt P23968), 1 copy
- VMA3 (V-type proton ATPase subunit c, UniProt P25515), 8 copies
- VMA5 (V-type proton ATPase subunit C, UniProt P31412), 1 copy
- VMA6 (V-type proton ATPase subunit d, UniProt P32366), 1 copy
- VMA8 (V-type proton ATPase subunit D, UniProt P32610), 1 copy
- VMA11 (V-type proton ATPase subunit c', UniProt P32842), 1 copy
- STV1 (V-type proton ATPase subunit a, Golgi isoform, UniProt P37296), 1 copy
- VMA7 (V-type proton ATPase subunit F, UniProt P39111), 1 copy
- VMA13 (V-type proton ATPase subunit H, UniProt P41807), 1 copy
- VMA10 (V-type proton ATPase subunit G, UniProt P48836), 3 copies
- VOA1 (V0 assembly protein 1, UniProt P53262), 1 copy
- VMA9 (V-type proton ATPase subunit e, UniProt Q3E7B6), 1 copy

EC: 7.1.2.2
Rhea reactions: RHEA:57720
PDB structures: 5BW9, 5D80, 6O7X, 6O7U, 6O7V, 6C6L
EMDB maps: EMD-0648, EMD-0645, EMD-0646, EMD-7348, EMD-0647
Evidence: physical interaction evidence used in manual assertion (ECO:0000353); wwpdb:6O7W
References: PMID 16691471, PMID 27776355, PMID 30910982, PMID 11948198, PMID 28247968, PMID 20529855